Oncogenes strike a balance between cellular growth and homeostasis
Oncogenes strike a balance between cellular growth and homeostasis. Bo Qiu, et al. Semin Cell Dev Biol. ;43:3-10. PMC4662909, F2

Activation of protein synthesis downstream of MYC supports tumor progression. An increase in ER protein load triggers the UPR (A), which limits ER stress by multiple mechanisms. Activation of PERK facilitates cytoprotective autophagy (B). IRE-1α signaling upregulates the NAD+ dependent histone deacetylase SIRT7 (C), which represses MYC-dependent transcription of ribosomal genes and limits protein synthesis rate to prevent ER stress. MYC activates lipogenic gene expression by upregulating MondoA-dependent lipid synthesis (D), which is required for viability in MYC-activated cells. A potential mechanism involves maintenance of ER lipid homeostasis to accommodate increased protein load and limit ER stress (E). MYC drives glutamine uptake and metabolism to support anabolic processes. (F). This process, termed glutamine-dependent anaplerosis, requires mitochondrial metabolism. MYC activates an ARK5-AMPK pathway to maintain mitochondrial function (G). ARK5 ablation is synthetically lethal to MYC activated cells. Functional outputs of tumor cell adaptations are shown in red. Question marks denote hypothesized mechanisms that have not been directly tested.

Automatic matches of the figure's words to Homo sapiens gene names (unchecked): MLXIP, MYC, NUAK1, PRKAA1, PRKAA2, PRKAB1, PRKAB2, PRKAG1, PRKAG2, PRKAG3, SIRT7
